Curated chemical-gene interactions, Comparative Toxicogenomics Database
Organism: Homo sapiens

Effects on cell and tissue processes:
- the compound results in increased histamine secretion mediated by immunoglobulin, in Blood, Mast Cells (PMID 16512814)

Compound: SC-46275 (MeSH C072122)
